Pathway: riboflavin biosynthesis
Organism: Methanocaldococcus fervens (strain DSM 4213 / JCM 15782 / AG86) (Methanococcus fervens)

Class: Cofactor biosynthesis

Member: 2-amino-5-formylamino-6-ribosylaminopyrimidin-4(3H)-one 5'-monophosphate deformylase, gene arfB (Mefer_0820), UniProt C7P7V6, EC 3.5.1.102
  2-amino-5-formylamino-6-(5-phospho-D-ribosylamino)pyrimidin-4(3H)-one + H2O = 2,5-diamino-6-(1-D-ribosylamino)pyrimidin-4(3H)-one 5'-phosphate + formate + H(+) [RHEA:27282]
  Cofactors: Fe(2+), Zn(2+)
  Function: Catalyzes the hydrolysis of the formamide of 2-amino-5-formylamino-6-ribosylamino-4(3H)-pyrimidinone 5'-monophosphate (FAPy) to form 2,5-diamino-6-ribosylamino-4(3H)-pyrimidinone 5'-phosphate (APy).
  Evidence for the pathway: by sequence model
